Pathway figure: Hypothetical TRPC4- / TRPC6-mediated signaling pathway downstream of TGFB1 in InMyoFib cells
Paper: Significant contribution of TRPC6 channel-mediated Ca2+ influx to the pathogenesis of Crohn's disease fibrotic stenosis. Lin Hai Kurahara, et al. J Smooth Muscle Res. 2016;52:78-92. PMC5321852, F4
Automatic matches of the figure's words to Homo sapiens gene names (unchecked): CDH2, COL1A1, TRPC6, TRPC4

Caption: Hypothetical TRPC4- / TRPC6-mediated signaling pathway downstream of TGF-β1 in InMyoFib cells. TRPC6 interacted directly with α-SMA, N-cadherin, activating its expression, and indirectly supported α-SMA, N-cadherin expression by downregulating the negative regulators COL1A1, IL-10, and IL-11. The TRPC6 channel negatively regulates COL1A1, IL-10, and IL-11 expression, as well as Smad-2, ERK, and p38-MAPK phosphorylation in intestinal myofibroblasts. AKT signal transduction may involve TRPC6 upregulation downstream of the TGF-β1 receptors.
